BioModels BIOMD0000000270: Schilling2009 - ERK distributive

Organism: Mus musculus
Publication: PMID 20029368
Annotated as: KEGG mmu04630, KEGG mmu04010, GO:0019221, GO:0004900, GO:0000165

Schilling2009 - ERK distributive
This model has been exported from PottersWheel on 2009-04-20 18:57:44. The PottersWheel Model Definition file can be obtained from the curation tab.
This model is described in the article:
Theoretical and experimental analysis links isoform-specific ERK signalling to cell fate decisions.
Schilling M, Maiwald T, Hengl S, Winter D, Kreutz C, Kolch W, Lehmann WD, Timmer J, Klingmüller U.
Mol. Syst. Biol. 2009; 5: 334
Abstract:
Cell fate decisions are regulated by the coordinated activation of signalling pathways such as the extracellular signal-regulated kinase (ERK) cascade, but contributions of individual kinase isoforms are mostly unknown. By combining quantitative data from erythropoietin-induced pathway activation in primary erythroid progenitor (colony-forming unit erythroid stage, CFU-E) cells with mathematical modelling, we predicted and experimentally confirmed a distributive ERK phosphorylation mechanism in CFU-E cells. Model analysis showed bow-tie-shaped signal processing and inherently transient signalling for cytokine-induced ERK signalling. Sensitivity analysis predicted that, through a feedback-mediated process, increasing one ERK isoform reduces activation of the other isoform, which was verified by protein over-expression. We calculated ERK activation for biochemically not addressable but physiologically relevant ligand concentrations showing that double-phosphorylated ERK1 attenuates proliferation beyond a certain activation level, whereas activated ERK2 enhances proliferation with saturation kinetics. Thus, we provide a quantitative link between earlier unobservable signalling dynamics and cell fate decisions.

Compartments: cell (size 1) GO:0005623, FMA:83517

Species
- JAK2: initial 2; UniProt Q62120 Jak2
- EpoR: initial 1; UniProt P14753 Epor
- SHP1: initial 10.7991; InterPro IPR000387; UniProt P29351 Ptpn6
- SOS: initial 2.5101; UniProt Q62245 Sos1
- Raf: initial 3.7719; UniProt Q99N57 Raf1
- MEK2: initial 11; UniProt Q63932 Map2k2
- MEK1: initial 24; UniProt P31938 Map2k1
- ERK1: initial 7; UniProt Q63844 Mapk3
- ERK2: initial 21; UniProt P63085 Mapk1
- pJAK2: initial 0; KEGG C00562; Reactome REACT_24029; GO:0004713; UniProt Q62120 Jak2
- pEpoR: initial 0; KEGG C00562; UniProt P14753 Epor
- mSHP1: initial 0; UniProt P29351 Ptpn6; GO:0019897
- actSHP1: initial 0; UniProt P29351 Ptpn6; GO:0004725
- mSOS: initial 0; UniProt Q62245 Sos1; GO:0019897; GO:0005085
- pRaf: initial 0; UniProt Q99N57 Raf1; KEGG C00562; Reactome REACT_3158; GO:0004709
- ppMEK2: initial 0; KEGG C00562; UniProt Q63932 Map2k2; GO:0004709
- ppMEK1: initial 0; GO:0004709; KEGG C00562; UniProt P31938 Map2k1
- ppERK1: initial 0; KEGG C00562; GO:0004707; UniProt Q63844 Mapk3
- ppERK2: initial 0; UniProt P63085 Mapk1; GO:0004707; KEGG C00562
- pSOS: initial 0; UniProt Q62245 Sos1; KEGG C00562
- pMEK2: initial 0; KEGG C00562; UniProt Q63932 Map2k2
- pMEK1: initial 0; KEGG C00562; UniProt P31938 Map2k1
- pERK1: initial 0; UniProt Q63844 Mapk3; KEGG C00562
- pERK2: initial 0; KEGG C00562; UniProt P63085 Mapk1
- Delay01_mSHP1: initial 0; UniProt P29351 Ptpn6
- Delay02_mSHP1: initial 0; UniProt P29351 Ptpn6
- Delay03_mSHP1: initial 0; UniProt P29351 Ptpn6
- Delay04_mSHP1: initial 0; UniProt P29351 Ptpn6
- Delay05_mSHP1: initial 0; UniProt P29351 Ptpn6
- Delay06_mSHP1: initial 0; UniProt P29351 Ptpn6
- Delay07_mSHP1: initial 0; UniProt P29351 Ptpn6
- Delay08_mSHP1: initial 0; UniProt P29351 Ptpn6
- Epo: initial 50; UniProt P07321 Epo; GO:0005128

Reactions
1. reaction_1 (phosphorylation): JAK2 => pJAK2
   essential activator: Epo
   rate = JAK2_phosphorylation_by_Epo * JAK2 * Epo * cell
   EC 2.7.10.2, GO:0010535, GO:0004715, Reactome REACT_23935.1
2. reaction_2 (phosphorylation): EpoR => pEpoR
   catalytic activator: pJAK2
   rate = EpoR_phosphorylation_by_pJAK2 * EpoR * pJAK2 * cell
   GO:0004715, EC 2.7.10.2
3. reaction_3 (non-covalent binding): SHP1 => mSHP1
   modifier: pEpoR (raises the rate)
   rate = SHP1_activation_by_pEpoR * SHP1 * pEpoR * cell
   GO:0006461, GO:0051668
4. reaction_4: mSHP1 => Delay01_mSHP1
   rate = SHP1_delay * mSHP1 * cell
5. reaction_5: Delay01_mSHP1 => Delay02_mSHP1
   rate = SHP1_delay * Delay01_mSHP1 * cell
6. reaction_6: Delay02_mSHP1 => Delay03_mSHP1
   rate = SHP1_delay * Delay02_mSHP1 * cell
7. reaction_7: Delay03_mSHP1 => Delay04_mSHP1
   rate = SHP1_delay * Delay03_mSHP1 * cell
8. reaction_8: Delay04_mSHP1 => Delay05_mSHP1
   rate = SHP1_delay * Delay04_mSHP1 * cell
9. reaction_9: Delay05_mSHP1 => Delay06_mSHP1
   rate = SHP1_delay * Delay05_mSHP1 * cell
10. reaction_10: Delay06_mSHP1 => Delay07_mSHP1
   rate = SHP1_delay * Delay06_mSHP1 * cell
11. reaction_11: Delay07_mSHP1 => Delay08_mSHP1
   rate = SHP1_delay * Delay07_mSHP1 * cell
12. reaction_12: Delay08_mSHP1 => actSHP1
   rate = SHP1_delay * Delay08_mSHP1 * cell
13. reaction_13: actSHP1 => SHP1
   rate = actSHP1_deactivation * actSHP1 * cell
14. reaction_14 (dephosphorylation): pEpoR => EpoR
   catalytic activator: actSHP1
   rate = pEpoR_dephosphorylation_by_actSHP1 * pEpoR * actSHP1 * cell
   EC 3.1.3.48, GO:0004725
15. reaction_15 (dephosphorylation): pJAK2 => JAK2
   catalytic activator: actSHP1
   rate = pJAK2_dephosphorylation_by_actSHP1 * pJAK2 * actSHP1 * cell
   GO:0004725, EC 3.1.3.48
16. reaction_16 (non-covalent binding): SOS => mSOS
   essential activator: pEpoR
   rate = SOS_recruitment_by_pEpoR * SOS * pEpoR * cell
   GO:0006461
17. reaction_17 (dissociation): mSOS => SOS
   rate = mSOS_release_from_membrane * mSOS * cell
18. reaction_18 (phosphorylation): Raf => pRaf
   essential activator: mSOS
   rate = mSOS_induced_Raf_phosphorylation * Raf * mSOS * cell
   GO:0006468, GO:0000185
19. reaction_19 (dephosphorylation): pRaf => Raf
   rate = pRaf_dephosphorylation * pRaf * cell
   GO:0006470, GO:0051390
20. reaction_20 (phosphorylation): MEK2 => pMEK2
   catalytic activator: pRaf
   rate = First_MEK2_phosphorylation_by_pRaf * MEK2 * pRaf * cell
   Reactome REACT_1727.5, GO:0004709, EC 2.7.11.25
21. reaction_21 (phosphorylation): MEK1 => pMEK1
   catalytic activator: pRaf
   rate = First_MEK1_phosphorylation_by_pRaf * MEK1 * pRaf * cell
   Reactome REACT_545.5, EC 2.7.11.25, GO:0004709
22. reaction_22 (phosphorylation): pMEK2 => ppMEK2
   catalytic activator: pRaf
   rate = Second_MEK2_phosphorylation_by_pRaf * pMEK2 * pRaf * cell
   Reactome REACT_1727.5, GO:0000186, EC 2.7.11.25
23. reaction_23 (phosphorylation): pMEK1 => ppMEK1
   catalytic activator: pRaf
   rate = Second_MEK1_phosphorylation_by_pRaf * pMEK1 * pRaf * cell
   Reactome REACT_545.5, GO:0000186, EC 2.7.11.25
24. reaction_24 (dephosphorylation): ppMEK2 => pMEK2
   rate = First_MEK_dephosphorylation * ppMEK2 * cell
   GO:0006470, GO:0051389
25. reaction_25 (dephosphorylation): ppMEK1 => pMEK1
   rate = First_MEK_dephosphorylation * ppMEK1 * cell
   GO:0006470, GO:0051389
26. reaction_26 (dephosphorylation): pMEK2 => MEK2
   rate = Second_MEK_dephosphorylation * pMEK2 * cell
   GO:0006470
27. reaction_27 (dephosphorylation): pMEK1 => MEK1
   rate = Second_MEK_dephosphorylation * pMEK1 * cell
   GO:0006470
28. reaction_28 (phosphorylation): ERK1 => pERK1
   catalytic activator: ppMEK2
   rate = First_ERK1_phosphorylation_by_ppMEK * ERK1 * ppMEK2 * cell
   Reactome REACT_136.4, EC 2.7.12.2, GO:0004708
29. reaction_29 (phosphorylation): ERK2 => pERK2
   catalytic activator: ppMEK2
   rate = First_ERK2_phosphorylation_by_ppMEK * ERK2 * ppMEK2 * cell
   GO:0004708, EC 2.7.12.2
30. reaction_30 (phosphorylation): ERK1 => pERK1
   catalytic activator: ppMEK1
   rate = First_ERK1_phosphorylation_by_ppMEK * ERK1 * ppMEK1 * cell
   Reactome REACT_136.4, EC 2.7.12.2, GO:0004708
31. reaction_31 (phosphorylation): ERK2 => pERK2
   catalytic activator: ppMEK1
   rate = First_ERK2_phosphorylation_by_ppMEK * ERK2 * ppMEK1 * cell
   GO:0004708, EC 2.7.12.2
32. reaction_32 (phosphorylation): pERK1 => ppERK1
   catalytic activator: ppMEK2
   rate = Second_ERK1_phosphorylation_by_ppMEK * pERK1 * ppMEK2 * cell
   Reactome REACT_136.4, EC 2.7.12.2, GO:0004708, GO:0000187
33. reaction_33 (phosphorylation): pERK2 => ppERK2
   catalytic activator: ppMEK2
   rate = Second_ERK2_phosphorylation_by_ppMEK * pERK2 * ppMEK2 * cell
   GO:0004708, EC 2.7.12.2, GO:0000187
34. reaction_34 (phosphorylation): pERK1 => ppERK1
   catalytic activator: ppMEK1
   rate = Second_ERK1_phosphorylation_by_ppMEK * pERK1 * ppMEK1 * cell
   Reactome REACT_136.4, EC 2.7.12.2, GO:0004708, GO:0000187
35. reaction_35 (phosphorylation): pERK2 => ppERK2
   catalytic activator: ppMEK1
   rate = Second_ERK2_phosphorylation_by_ppMEK * pERK2 * ppMEK1 * cell
   GO:0004708, EC 2.7.12.2, GO:0000187
36. reaction_36 (phosphorylation): ppERK1 => pERK1
   rate = First_ERK_dephosphorylation * ppERK1 * cell
   Reactome REACT_12439.1, GO:0006470, GO:0000188, GO:0017017
37. reaction_37 (phosphorylation): ppERK2 => pERK2
   rate = First_ERK_dephosphorylation * ppERK2 * cell
   GO:0000188, GO:0006470, Reactome REACT_12439.1, GO:0017017
38. reaction_38 (phosphorylation): pERK1 => ERK1
   rate = Second_ERK_dephosphorylation * pERK1 * cell
   GO:0006470, Reactome REACT_12439.1, GO:0017017
39. reaction_39 (phosphorylation): pERK2 => ERK2
   rate = Second_ERK_dephosphorylation * pERK2 * cell
   GO:0017017, Reactome REACT_12439.1, GO:0006470
40. reaction_40 (phosphorylation): mSOS => pSOS
   catalytic activator: ppERK1
   rate = ppERK_neg_feedback_on_mSOS * mSOS * ppERK1 * cell
   GO:0004707, EC 2.7.11.24, GO:0006468, Reactome REACT_1420.5
41. reaction_41 (phosphorylation): mSOS => pSOS
   catalytic activator: ppERK2
   rate = ppERK_neg_feedback_on_mSOS * mSOS * ppERK2 * cell
   GO:0004707, EC 2.7.11.24, GO:0006468, Reactome REACT_1420.5
42. reaction_42 (dephosphorylation): pSOS => SOS
   rate = pSOS_dephosphorylation * pSOS * cell
   GO:0006470

Rules and equations
- rescaled_pEpoR = scale_pEpoR * pEpoR
- rescaled_pJAK2 = scale_pJAK2 * pJAK2
- rescaled_ppERK1 = scale_ppERK * ppERK1
- rescaled_ppERK2 = scale_ppERK * ppERK2
- rescaled_ppMEK1 = scale_ppMEK * ppMEK1
- rescaled_ppMEK2 = scale_ppMEK * ppMEK2
- rescaled_pSOS = scale_SOS * pSOS
- rescaled_SOS = scale_SOS * SOS
- rescaled_mSOS = scale_SOS * mSOS

Parameters
JAK2_phosphorylation_by_Epo = 0.0122149 per min per (Uml); EpoR_phosphorylation_by_pJAK2 = 3.15714 second order rate constant; SHP1_activation_by_pEpoR = 0.408408 second order rate constant; SHP1_delay = 0.408408 per minute; actSHP1_deactivation = 0.0248773 per minute; pEpoR_dephosphorylation_by_actSHP1 = 1.19995 second order rate constant; pJAK2_dephosphorylation_by_actSHP1 = 0.368384 second order rate constant; SOS_recruitment_by_pEpoR = 0.10271 second order rate constant; mSOS_release_from_membrane = 15.5956 per minute; mSOS_induced_Raf_phosphorylation = 0.144515 second order rate constant; pRaf_dephosphorylation = 0.374228 per minute; First_MEK2_phosphorylation_by_pRaf = 3.11919 second order rate constant
Second_MEK2_phosphorylation_by_pRaf = 215.158 second order rate constant; First_MEK1_phosphorylation_by_pRaf = 0.687193 second order rate constant; Second_MEK1_phosphorylation_by_pRaf = 667.957 second order rate constant; First_MEK_dephosphorylation = 0.130937 per minute; Second_MEK_dephosphorylation = 0.0732724 per minute; First_ERK1_phosphorylation_by_ppMEK = 2.4927 second order rate constant; Second_ERK1_phosphorylation_by_ppMEK = 59.5251 second order rate constant; First_ERK2_phosphorylation_by_ppMEK = 2.44361 second order rate constant; Second_ERK2_phosphorylation_by_ppMEK = 53.0816 second order rate constant; First_ERK_dephosphorylation = 39.0886 per minute; Second_ERK_dephosphorylation = 3.00453 per minute; ppERK_neg_feedback_on_mSOS = 5122.68 second order rate constant
pSOS_dephosphorylation = 0.124944 per minute; scale_pEpoR = 0.493312 arb. unit. per 10000 molecules; scale_pJAK2 = 0.21008 arb. unit. per 10000 molecules; scale_ppERK = 13.5981 arb. unit. per 10000 molecules; scale_SOS = 1.10228 arb. unit. per 10000 molecules; scale_ppMEK = 40.5364 arb. unit. per 10000 molecules